3-hydroxyanthranilate 3,4-dioxygenase (gene HAAO, UniProt Q0VCA8, BMDBP00666)

Organism: Bos taurus
Type: enzyme
EC: 1.13.11.6
General function: Involved in 3-hydroxyanthranilate 3,4-dioxygenase activity
Specific function: Catalyzes the oxidative ring opening of 3-hydroxyanthranilate to 2-amino-3-carboxymuconate semialdehyde, which spontaneously cyclizes to quinolinate.

Reactions:
3-Hydroxyanthranilic acid + Oxygen => 2-Amino-3-carboxymuconic acid semialdehyde

Associated metabolites:
Iron; 2-Amino-3-carboxymuconic acid semialdehyde; 3-Hydroxyanthranilic acid

Pathways:
Cofactor biosynthesis; NAD(+) biosynthesis; Quinolinate from L-kynurenine: step 3/3; Tryptophan Metabolism (SMP0087237); Tyrosine Metabolism (SMP0087235)